Glycolipid biosynthesis: steps and enzymes across species

Class: Glycolipid biosynthesis. Curated in 14 organisms.

Members:
- 4-galactosyl-N-acetylglucosaminide 3-alpha-L-fucosyltransferase 9 (EC 2.4.1.152), 7 proteins: a beta-D-galactosyl-(1->4)-N-acetyl-beta-D-glucosaminyl derivative + GDP-beta-L-fucose = a beta-D-galactosyl-(1->4)-[alpha-L-fucosyl-(1->3)]-N-acetyl-beta-D-glucosaminyl derivative + GDP + H(+); an alpha-Neu5Ac-(2->3)-beta-D-Gal-(1->4)-beta-D-GlcNAc-(1->3)-beta-D-Gal-(1->4)-beta-D-GlcNAc derivative + GDP-beta-L-fucose = an alpha-Neu5Ac-(2->3)-beta-D-Gal-(1->4)-beta-D-GlcNAc-(1->3)-beta-D-Gal-(1->4)-[alpha-L-Fuc-(1->3)]-beta-D-GlcNAc derivative + GDP + H(+); alpha-N-glycoloylneuraminosyl-(2->3)-beta-D-galactosyl-(1->4)-N-acetyl-beta-D-glucosaminyl-(1->3)-beta-D-galactosyl-(1->4)-N-acetyl-beta-D-glucosaminyl-(1->3)-beta-D-galactosyl-(1->4)-beta-D-glucosyl-(1<->1')-ceramide + GDP-beta-L-fucose = alpha-N-glycoloylneuraminosyl-(2->3)-beta-D-galactosyl-(1->4)-N-acetyl-beta-D-glucosaminyl-(1->3)-beta-D-galactosyl-(1->4)-[alpha-L-fucosyl-(1->3)]-N-acetyl-beta-D-glucosaminyl-(1->3)-beta-D-galactosyl-(1->4)-beta-D-glucosyl-(1<->1')-ceramide + GDP + H(+); alpha-D-galactosyl-(1->3)-beta-D-galactosyl-(1->4)-N-acetyl-beta-D-glucosaminyl-(1->3)-beta-D-galactosyl-(1->4)-beta-D-glucosyl-(1<->1')-ceramide + GDP-beta-L-fucose = a neolactoside IV(3)-alpha-Gal,III(3)-alpha-Fuc-nLc4Cer + GDP + H(+); a neolactoside nLc4Cer + GDP-beta-L-fucose = a neolactoside III(3)-alpha-Fuc-nLc4Cer + GDP + H(+); an N-acetyl-alpha-neuraminyl-(2->3)-beta-D-galactosyl-(1->4)-N-acetyl-beta-D-glucosaminyl derivative + GDP-beta-L-fucose = an alpha-Neu5Ac-(2->3)-beta-D-Gal-(1->4)-[alpha-L-Fuc-(1->3)]-beta-D-GlcNAc derivative + GDP + H(+); beta-D-Gal-(1->4)-beta-D-GlcNAc-(1->3)-beta-D-Gal-(1->4)-D-Glc + GDP-beta-L-fucose = beta-D-Gal-(1->4)-[alpha-L-Fuc-(1->3)]-beta-D-GlcNAc-(1->3)-beta-D-Gal-(1->4)-D-Glc + GDP + H(+); an alpha-L-Fuc-(1->2)-beta-D-Gal-(1->4)-beta-D-GlcNAc derivative + GDP-beta-L-fucose = an alpha-L-Fuc-(1->2)-beta-D-Gal-(1->4)-[alpha-L-Fuc-(1->3)]-beta-D-GlcNAc derivative + GDP + H(+)
- Lactosylceramide 4-alpha-galactosyltransferase (EC 2.4.1.228), 6 proteins: a beta-D-Gal-(1->4)-beta-D-Glc-(1<->1)-Cer(d18:1(4E)) + UDP-alpha-D-galactose = a globoside Gb3Cer (d18:1(4E)) + UDP + H(+); a beta-D-Gal-(1<->1')-ceramide + UDP-alpha-D-galactose = alpha-D-Gal-(1->4)-beta-D-Gal-(1<->1')-Cer + UDP + H(+); a globoside Gb4Cer (d18:1(4E)) + UDP-alpha-D-galactose = a globoside NOR1 (d18:1(4E)) + UDP + H(+); a beta-D-galactosyl-(1<->1')-N-acylsphing-4-enine + UDP-alpha-D-galactose = alpha-D-Gal-(1->4)-beta-D-Gal-(1<->1')-Cer(d18:1(4E)) + UDP + H(+); a neolactoside nLc4Cer + UDP-alpha-D-galactose = a neolactoside IV(4)-alpha-Gal-nLc4Cer + UDP + H(+); a neolactoside nLc4Cer(d18:1(4E)) + UDP-alpha-D-galactose = a neolactoside IV(4)-alpha-Gal-nLc4Cer(d18:1(4E)) + UDP + H(+)
- Beta-1,4-galactosyltransferase 1 (EC 2.4.1.-, 2.4.1.38, 2.4.1.22, 2.4.1.90, 2.4.1.275), 4 proteins: D-glucose + UDP-alpha-D-galactose = lactose + UDP + H(+); an N-acetyl-beta-D-glucosaminyl derivative + UDP-alpha-D-galactose = a beta-D-galactosyl-(1->4)-N-acetyl-beta-D-glucosaminyl derivative + UDP + H(+); N-acetyl-D-glucosamine + UDP-alpha-D-galactose = beta-D-galactosyl-(1->4)-N-acetyl-D-glucosamine + UDP + H(+); a beta-D-GlcNAc-(1->3)-beta-D-Gal-(1->4)-beta-D-Glc-(1<->1)-Cer(d18:1(4E)) + UDP-alpha-D-galactose = a neolactoside nLc4Cer(d18:1(4E)) + UDP + H(+); a beta-D-glucosylceramide + UDP-alpha-D-galactose = a beta-D-galactosyl-(1->4)-beta-D-glucosyl-(1<->1)-ceramide + UDP + H(+); a neolactoside IV(3)-beta-GlcNAc-nLc4Cer + UDP-alpha-D-galactose = a neolactoside nLc6Cer + UDP + H(+); an N(4)-{beta-D-GlcNAc-(1->2)-alpha-D-Man-(1->3)-[beta-D-GlcNAc-(1->4)]-[beta-D-Gal-(1->4)-beta-D-GlcNAc-(1->2)-alpha-D-Man-(1->6)]-beta-D-Man-(1->4)-beta-D-GlcNAc-(1->4)-[alpha-L-Fuc-(1->6)]-beta-D-GlcNAc}-L-asparaginyl-[protein] + UDP-alpha-D-galactose = an N(4)-{beta-D-Gal-(1->4)-beta-D-GlcNAc-(1->2)-alpha-D-Man-(1->3)-[beta-D-GlcNAc-(1->4)]-[beta-D-Gal-(1->4)-beta-D-GlcNAc-(1->2)-alpha-D-Man-(1->6)]-beta-D-Man-(1->4)-beta-D-GlcNAc-(1->4)-[alpha-L-Fuc-(1->6)]-beta-D-GlcNAc}-L-asparaginyl-[protein] + UDP + H(+); an N(4)-{beta-D-GlcNAc-(1->2)-alpha-D-Man-(1->3)-[beta-D-Gal-(1->4)-beta-D-GlcNAc-(1->2)-alpha-D-Man-(1->6)]-beta-D-Man-(1->4)-beta-D-GlcNAc-(1->4)-[alpha-L-Fuc-(1->6)]-beta-D-GlcNAc}-L-asparaginyl-[protein] + UDP-alpha-D-galactose = an N(4)-{beta-D-Gal-(1->4)-beta-D-GlcNAc-(1->2)-alpha-D-Man-(1->3)-[beta-D-Gal-(1->4)-beta-D-GlcNAc-(1->2)-alpha-D-Man-(1->6)]-beta-D-Man-(1->4)-beta-D-GlcNAc-(1->4)-[alpha-L-Fuc-(1->6)]-beta-D-GlcNAc}-L-asparaginyl-[protein] + UDP + H(+); an N(4)-{beta-D-GlcNAc-(1->2)-alpha-D-Man-(1->3)-[beta-D-GlcNAc-(1->4)]-[beta-D-GlcNAc-(1->2)-alpha-D-Man-(1->6)]-beta-D-Man-(1->4)-beta-D-GlcNAc-(1->4)-[alpha-L-Fuc-(1->6)]-beta-D-GlcNAc}-L-asparaginyl-[protein] + UDP-alpha-D-galactose = an N(4)-{beta-D-Gal-(1->4)-beta-D-GlcNAc-(1->2)-alpha-D-Man-(1->3)-[beta-D-GlcNAc-(1->4)]-[beta-D-GlcNAc-(1->2)-alpha-D-Man-(1->6)]-beta-D-Man-(1->4)-beta-D-GlcNAc-(1->4)-[alpha-L-Fuc-(1->6)]-beta-D-GlcNAc}-L-asparaginyl-[protein] + UDP + H(+); an N(4)-{beta-D-GlcNAc-(1->2)-alpha-D-Man-(1->3)-[beta-D-GlcNAc-(1->2)-alpha-D-Man-(1->6)]-beta-D-Man-(1->4)-beta-D-GlcNAc-(1->4)-[alpha-L-Fuc-(1->6)]-beta-D-GlcNAc}-L-asparaginyl-[protein] + UDP-alpha-D-galactose = an N(4)-{beta-D-Gal-(1->4)-beta-D-GlcNAc-(1->2)-alpha-D-Man-(1->3)-[beta-D-GlcNAc-(1->2)-alpha-D-Man-(1->6)]-beta-D-Man-(1->4)-beta-D-GlcNAc-(1->4)-[alpha-L-Fuc-(1->6)]-beta-D-GlcNAc}-L-asparaginyl-[protein] + UDP + H(+); an N(4)-{beta-D-GlcNAc-(1->2)-alpha-D-Man-(1->3)-[beta-D-GlcNAc-(1->2)-alpha-D-Man-(1->6)]-beta-D-Man-(1->4)-beta-D-GlcNAc-(1->4)-[alpha-L-Fuc-(1->6)]-beta-D-GlcNAc}-L-asparaginyl-[protein] + UDP-alpha-D-galactose = an N(4)-{beta-D-GlcNAc-(1->2)-alpha-D-Man-(1->3)-[beta-D-Gal-(1->4)-beta-D-GlcNAc-(1->2)-alpha-D-Man-(1->6)]-beta-D-Man-(1->4)-beta-D-GlcNAc-(1->4)-[alpha-L-Fuc-(1->6)]-beta-D-GlcNAc}-L-asparaginyl-[protein] + UDP + H(+); N(4)-{beta-D-GlcNAc-(1->2)-alpha-D-Man-(1->3)-[beta-D-GlcNAc-(1->2)-alpha-D-Man-(1->6)]-beta-D-Man-(1->4)-beta-D-GlcNAc-(1->4)-beta-D-GlcNAc}-L-asparaginyl-[protein] + UDP-alpha-D-galactose = an N(4)-{beta-D-Gal-(1->4)-beta-D-GlcNAc-(1->2)-alpha-D-Man-(1->3)-[beta-D-GlcNAc-(1->2)-alpha-D-Man-(1->6)]-beta-D-Man-(1->4)-beta-D-GlcNAc-(1->4)-beta-D-GlcNAc}-L-asparaginyl-[protein] + UDP + H(+); an N(4)-{beta-D-GlcNAc-(1->2)-alpha-D-Man-(1->3)-[alpha-Neu5Ac-(2->6)-beta-D-Gal-(1->4)-beta-D-GlcNAc-(1->2)-alpha-D-Man-(1->6)]-beta-D-Man-(1->4)-beta-D-GlcNAc-(1->4)-[alpha-L-Fuc-(1->6)]-beta-D-GlcNAc}-L-asparaginyl-[protein] + UDP-alpha-D-galactose = an N(4)-{beta-D-Gal-(1->4)-beta-D-GlcNAc-(1->2)-alpha-D-Man-(1->3)-[alpha-Neu5Ac-(2->6)-beta-D-Gal-(1->4)-beta-D-GlcNAc-(1->2)-alpha-D-Man-(1->6)]-beta-D-Man-(1->4)-beta-D-GlcNAc-(1->4)-[alpha-L-Fuc-(1->6)]-beta-D-GlcNAc}-L-asparaginyl-[protein] + UDP + H(+); an N(4)-{beta-D-GlcNAc-(1->2)-alpha-D-Man-(1->3)-[alpha-Neu5Ac-(2->3)-beta-D-Gal-(1->4)-beta-D-GlcNAc-(1->2)-alpha-D-Man-(1->6)]-beta-D-Man-(1->4)-beta-D-GlcNAc-(1->4)-[alpha-L-Fuc-(1->6)]-beta-D-GlcNAc}-L-asparaginyl-[protein] + UDP-alpha-D-galactose = an N(4)-{beta-D-Gal-(1->4)-beta-D-GlcNAc-(1->2)-alpha-D-Man-(1->3)-[alpha-Neu5Ac-(2->3)-beta-D-Gal-(1->4)-beta-D-GlcNAc-(1->2)-alpha-D-Man-(1->6)]-beta-D-Man-(1->4)-beta-D-GlcNAc-(1->4)-[alpha-L-Fuc-(1->6)]-beta-D-GlcNAc}-L-asparaginyl-[protein] + UDP + H(+); an N(4)-{alpha-Neu5Ac-(2->3)-beta-D-Gal-(1->4)-beta-D-GlcNAc-(1->2)-alpha-D-Man-(1->3)-[beta-D-GlcNAc-(1->2)-alpha-D-Man-(1->6)]-beta-D-Man-(1->4)-beta-D-GlcNAc-(1->4)-[alpha-L-Fuc-(1->6)]-beta-D-GlcNAc}-L-asparaginyl-[protein] + UDP-alpha-D-galactose = an N(4)-{alpha-Neu5Ac-(2->3)-beta-D-Gal-(1->4)-beta-D-GlcNAc-(1->2)-alpha-D-Man-(1->3)-[beta-D-Gal-(1->4)-beta-D-GlcNAc-(1->2)-alpha-D-Man-(1->6)]-beta-D-Man-(1->4)-beta-D-GlcNAc-(1->4)-[alpha-L-Fuc-(1->6)]-beta-D-GlcNAc}-L-asparaginyl-[protein] + UDP + H(+); an N(4)-{beta-D-GlcNAc-(1->2)-alpha-D-Man-(1->3)-[beta-D-GlcNAc-(1->4)]-[alpha-Neu5Ac-(2->6)-beta-D-Gal-(1->4)-beta-D-GlcNAc-(1->2)-alpha-D-Man-(1->6)]-beta-D-Man-(1->4)-beta-D-GlcNAc-(1->4)-[alpha-L-Fuc-(1->6)]-beta-D-GlcNAc}-L-asparaginyl-[protein] + UDP-alpha-D-galactose = an N(4)-{beta-D-Gal-(1->4)-beta-D-GlcNAc-(1->2)-alpha-D-Man-(1->3)-[beta-D-GlcNAc-(1->4)]-[alpha-Neu5Ac-(2->6)-beta-D-Gal-(1->4)-beta-D-GlcNAc-(1->2)-alpha-D-Man-(1->6)]-beta-D-Man-(1->4)-beta-D-GlcNAc-(1->4)-[alpha-L-Fuc-(1->6)]-beta-D-GlcNAc}-L-asparaginyl-[protein] + UDP + H(+); an N(4)-{beta-D-GlcNAc-(1->2)-alpha-D-Man-(1->3)-[beta-D-GlcNAc-(1->4)]-[alpha-Neu5Ac-(2->3)-beta-D-Gal-(1->4)-beta-D-GlcNAc-(1->2)-alpha-D-Man-(1->6)]-beta-D-Man-(1->4)-beta-D-GlcNAc-(1->4)-[alpha-L-Fuc-(1->6)]-beta-D-GlcNAc}-L-asparaginyl-[protein] + UDP-alpha-D-galactose = an N(4)-{beta-D-Gal-(1->4)-beta-D-GlcNAc-(1->2)-alpha-D-Man-(1->3)-[beta-D-GlcNAc-(1->4)]-[alpha-Neu5Ac-(2->3)-beta-D-Gal-(1->4)-beta-D-GlcNAc-(1->2)-alpha-D-Man-(1->6)]-beta-D-Man-(1->4)-beta-D-GlcNAc-(1->4)-[alpha-L-Fuc-(1->6)]-beta-D-GlcNAc}-L-asparaginyl-[protein] + UDP + H(+); an N(4)-{alpha-Neu5Ac-(2->3)-beta-D-Gal-(1->4)-beta-D-GlcNAc-(1->2)-alpha-D-Man-(1->3)-[beta-D-GlcNAc-(1->4)]-[beta-D-GlcNAc-(1->2)-alpha-D-Man-(1->6)]-beta-D-Man-(1->4)-beta-D-GlcNAc-(1->4)-[alpha-L-Fuc-(1->6)]-beta-D-GlcNAc}-L-asparaginyl-[protein] + UDP-alpha-D-galactose = an N(4)-{alpha-Neu5Ac-(2->3)-beta-D-Gal-(1->4)-beta-D-GlcNAc-(1->2)-alpha-D-Man-(1->3)-[beta-D-GlcNAc-(1->4)]-[beta-D-Gal-(1->4)-beta-D-GlcNAc-(1->2)-alpha-D-Man-(1->6)]-beta-D-Man-(1->4)-beta-D-GlcNAc-(1->4)-[alpha-L-Fuc-(1->6)]-beta-D-GlcNAc}-L-asparaginyl-[protein] + UDP + H(+); N(4)-{beta-D-GlcNAc-(1->2)-alpha-D-Man-(1->3)-[alpha-D-Man-(1->3)-[alpha-D-Man-(1->6)]-alpha-D-Man-(1->6)]-beta-D-Man-(1->4)-beta-D-GlcNAc-(1->4)-beta-D-GlcNAc}-L-asparaginyl-[protein] + UDP-alpha-D-galactose = N(4)-{beta-D-Gal-(1->4)-beta-D-GlcNAc-(1->2)-alpha-D-Man-(1->3)-[alpha-D-Man-(1->3)-[alpha-D-Man-(1->6)]-alpha-D-Man-(1->6)]-beta-D-Man-(1->4)-beta-D-GlcNAc-(1->4)-beta-D-GlcNAc}-L-asparaginyl-[protein] + UDP + H(+); an N(4)-{beta-D-GlcNAc-(1->2)-alpha-D-Man-(1->3)-[beta-D-GlcNAc-(1->4)]-[alpha-Neu5Ac-(2->3)-beta-D-Gal-(1->4)-beta-D-GlcNAc-(1->2)-alpha-D-Man-(1->6)]-beta-D-Man-(1->4)-beta-D-GlcNAc-(1->4)-beta-D-GlcNAc}-L-asparaginyl-[protein] + UDP-alpha-D-galactose = an N(4)-{beta-D-Gal-(1->4)-beta-D-GlcNAc-(1->2)-alpha-D-Man-(1->3)-[beta-D-GlcNAc-(1->4)]-[alpha-Neu5Ac-(2->3)-beta-D-Gal-(1->4)-beta-D-GlcNAc-(1->2)-alpha-D-Man-(1->6)]-beta-D-Man-(1->4)-beta-D-GlcNAc-(1->4)-beta-D-GlcNAc}-L-asparaginyl-[protein] + UDP + H(+); an N(4)-{beta-D-GlcNAc-(1->2)-alpha-D-Man-(1->3)-[beta-D-GlcNAc-(1->4)]-[alpha-Neu5Ac-(2->6)-beta-D-Gal-(1->4)-beta-D-GlcNAc-(1->2)-alpha-D-Man-(1->6)]-beta-D-Man-(1->4)-beta-D-GlcNAc-(1->4)-beta-D-GlcNAc}-L-asparaginyl-[protein] + UDP-alpha-D-galactose = an N(4)-{beta-D-Gal-(1->4)-beta-D-GlcNAc-(1->2)-alpha-D-Man-(1->3)-[beta-D-GlcNAc-(1->4)]-[alpha-Neu5Ac-(2->6)-beta-D-Gal-(1->4)-beta-D-GlcNAc-(1->2)-alpha-D-Man-(1->6)]-beta-D-Man-(1->4)-beta-D-GlcNAc-(1->4)-beta-D-GlcNAc}-L-asparaginyl-[protein] + UDP + H(+); an N(4)-{alpha-Neu5Ac-(2->6)-beta-D-Gal-(1->4)-beta-D-GlcNAc-(1->2)-alpha-D-Man-(1->3)-[beta-D-GlcNAc-(1->4)]-[beta-D-GlcNAc-(1->2)-alpha-D-Man-(1->6)]-beta-D-Man-(1->4)-beta-D-GlcNAc-(1->4)-beta-D-GlcNAc}-L-asparaginyl-[protein] + UDP-alpha-D-galactose = an N(4)-{alpha-Neu5Ac-(2->6)-beta-D-Gal-(1->4)-beta-D-GlcNAc-(1->2)-alpha-D-Man-(1->3)-[beta-D-GlcNAc-(1->4)]-[beta-D-Gal-(1->4)-beta-D-GlcNAc-(1->2)-alpha-D-Man-(1->6)]-beta-D-Man-(1->4)-beta-D-GlcNAc-(1->4)-beta-D-GlcNAc}-L-asparaginyl-[protein] + UDP + H(+); an N(4)-{beta-D-Gal-(1->4)-beta-D-GlcNAc-(1->2)-alpha-D-Man-(1->3)-[beta-D-GlcNAc-(1->4)]-[beta-D-GlcNAc-(1->2)-alpha-D-Man-(1->6)]-beta-D-Man-(1->4)-beta-D-GlcNAc-(1->4)-beta-D-GlcNAc}-L-asparaginyl-[protein] + UDP-alpha-D-galactose = an N(4)-{beta-D-Gal-(1->4)-beta-D-GlcNAc-(1->2)-alpha-D-Man-(1->3)-[beta-D-GlcNAc-(1->4)]-[beta-D-Gal-(1->4)-beta-D-GlcNAc-(1->2)-alpha-D-Man-(1->6)]-beta-D-Man-(1->4)-beta-D-GlcNAc-(1->4)-beta-D-GlcNAc}-L-asparaginyl-[protein] + UDP + H(+); an N(4)-{alpha-Neu5Ac-(2->3)-beta-D-Gal-(1->4)-beta-D-GlcNAc-(1->2)-alpha-D-Man-(1->3)-[beta-D-GlcNAc-(1->4)]-[beta-D-GlcNAc-(1->2)-alpha-D-Man-(1->6)]-beta-D-Man-(1->4)-beta-D-GlcNAc-(1->4)-beta-D-GlcNAc}-L-asparaginyl-[protein] + UDP-alpha-D-galactose = an N(4)-{alpha-Neu5Ac-(2->3)-beta-D-Gal-(1->4)-beta-D-GlcNAc-(1->2)-alpha-D-Man-(1->3)-[beta-D-GlcNAc-(1->4)]-[beta-D-Gal-(1->4)-beta-D-GlcNAc-(1->2)-alpha-D-Man-(1->6)]-beta-D-Man-(1->4)-beta-D-GlcNAc-(1->4)-beta-D-GlcNAc}-L-asparaginyl-[protein] + UDP + H(+); an N(4)-{beta-D-GlcNAc-(1->2)-alpha-D-Man-(1->3)-[alpha-D-Man-(1->6)]-beta-D-Man-(1->4)-beta-D-GlcNAc-(1->4)-beta-D-GlcNAc}-L-asparaginyl-[protein] + UDP-alpha-D-galactose = an N(4)-{beta-D-Gal-(1->4)-beta-D-GlcNAc-(1->2)-alpha-D-Man-(1->3)-[alpha-D-Man-(1->6)]-beta-D-Man-(1->4)-beta-D-GlcNAc-(1->4)-beta-D-GlcNAc}-L-asparaginyl-[protein] + UDP + H(+); N(4)-{beta-D-GlcNAc-(1->2)-alpha-D-Man-(1->3)-[beta-D-GlcNAc-(1->2)-alpha-D-Man-(1->6)]-beta-D-Man-(1->4)-beta-D-GlcNAc-(1->4)-beta-D-GlcNAc}-L-asparaginyl-[protein] + UDP-alpha-D-galactose = an N(4)-{beta-D-GlcNAc-(1->2)-alpha-D-Man-(1->3)-[beta-D-Gal-(1->4)-beta-D-GlcNAc-(1->2)-alpha-D-Man-(1->6)]-beta-D-Man-(1->4)-beta-D-GlcNAc-(1->4)-beta-D-GlcNAc}-L-asparaginyl-[protein] + UDP + H(+); an N(4)-{beta-D-GlcNAc-(1->2)-alpha-D-Man-(1->3)-[beta-D-Gal-(1->4)-beta-D-GlcNAc-(1->2)-alpha-D-Man-(1->6)]-beta-D-Man-(1->4)-beta-D-GlcNAc-(1->4)-beta-D-GlcNAc}-L-asparaginyl-[protein] + UDP-alpha-D-galactose = an N(4)-{beta-D-Gal-(1->4)-beta-D-GlcNAc-(1->2)-alpha-D-Man-(1->3)-[beta-D-Gal-(1->4)-beta-D-GlcNAc-(1->2)-alpha-D-Man-(1->6)]-beta-D-Man-(1->4)-beta-D-GlcNAc-(1->4)-beta-D-GlcNAc}-L-asparaginyl-[protein] + UDP + H(+)
- Beta-1,4-galactosyltransferase 4 (EC 2.4.1.-, 2.4.1.275, 2.4.1.90), 4 proteins: N-acetyl-D-glucosamine + UDP-alpha-D-galactose = beta-D-galactosyl-(1->4)-N-acetyl-D-glucosamine + UDP + H(+); a beta-D-GlcNAc-(1->3)-beta-D-Gal-(1->4)-beta-D-Glc-(1<->1)-Cer(d18:1(4E)) + UDP-alpha-D-galactose = a neolactoside nLc4Cer(d18:1(4E)) + UDP + H(+); 3-O-{beta-D-galactosyl-(1->3)-[6-O-sulfo-N-acetyl-beta-D-glucosaminyl-(1->6)]-N-acetyl-alpha-D-galactosaminyl}-L-seryl-[protein] + UDP-alpha-D-galactose = 3-O-{beta-D-galactosyl-(1->3)-[beta-D-galactosyl-(1->4)-6-O-sulfo-N-acetyl-beta-D-glucosaminyl-(1->6)]-N-acetyl-alpha-D-galactosaminyl}-L-seryl-[protein] + UDP + H(+); 3-O-{beta-D-galactosyl-(1->3)-[6-O-sulfo-N-acetyl-beta-D-glucosaminyl-(1->6)]-N-acetyl-alpha-D-galactosaminyl}-L-threonyl-[protein] + UDP-alpha-D-galactose = 3-O-{beta-D-galactosyl-(1->3)-[beta-D-galactosyl-(1->4)-6-O-sulfo-N-acetyl-beta-D-glucosaminyl-(1->6)]-N-acetyl-alpha-D-galactosaminyl}-L-threonyl-[protein] + UDP + H(+); an N(4)-{6-O-sulfo-beta-D-GlcNAc-(1->2)-alpha-D-Man-(1->3)-[beta-D-GlcNAc-(1->2)-alpha-D-Man-(1->6)]-beta-D-Man-(1->4)-beta-D-GlcNAc-(1->4)-beta-D-GlcNAc}-L--asparaginyl-[protein] + 2 UDP-alpha-D-galactose = an N(4)-{beta-D-Gal-(1->4)-6-O-sulfo-beta-D-GlcNAc-(1->2)-alpha-D-Man-(1->3)-[beta-D-Gal-(1->4)-beta-D-GlcNAc-(1->2)-alpha-D-Man-(1->6)]-beta-D-Man-(1->4)-beta-D-GlcNAc-(1->4)-beta-D-GlcNAc}-L-asparaginyl-[protein] + 2 UDP + 2 H(+)
- CMP-N-acetylneuraminate-beta-galactosamide-alpha-2,3-sialyltransferase 1 (EC 2.4.3.4, 2.4.3.2), 4 proteins: a beta-D-galactosyl-(1->3)-N-acetyl-alpha-D-galactosaminyl derivative + CMP-N-acetyl-beta-neuraminate = an N-acetyl-alpha-neuraminyl-(2->3)-beta-D-galactosyl-(1->3)-N-acetyl-alpha-D-galactosaminyl derivative + CMP + H(+); a ganglioside GM1 + CMP-N-acetyl-beta-neuraminate = a ganglioside GD1a + CMP + H(+); a ganglioside GM1 (d18:1(4E)) + CMP-N-acetyl-beta-neuraminate = a ganglioside GD1a (d18:1(4E)) + CMP + H(+); ganglioside GM1 (d18:1(4E)/18:0) + CMP-N-acetyl-beta-neuraminate = ganglioside GD1a (18:1(4E)/18:0) + CMP + H(+); a ganglioside GA1 + CMP-N-acetyl-beta-neuraminate = a ganglioside GM1b + CMP + H(+); a ganglioside GA1 (d18:1(4E)) + CMP-N-acetyl-beta-neuraminate = a ganglioside GM1b (d18:1(4E)) + CMP + H(+); a ganglioside GD1b + CMP-N-acetyl-beta-neuraminate = a ganglioside GT1b + CMP + H(+); a 3-O-[beta-D-galactosyl-(1->3)-N-acetyl-alpha-D-galactosaminyl]-L-threonyl-[protein] + CMP-N-acetyl-beta-neuraminate = a 3-O-[N-acetyl-alpha-neuraminyl-(2->3)-beta-D-galactosyl-(1->3)-N-acetyl-alpha-D-galactosaminyl]-L-threonyl-[protein] + CMP + H(+); a 3-O-[beta-D-galactosyl-(1->3)-N-acetyl-alpha-D-galactosaminyl]-L-seryl-[protein] + CMP-N-acetyl-beta-neuraminate = a 3-O-[N-acetyl-alpha-neuraminyl-(2->3)-beta-D-galactosyl-(1->3)-N-acetyl-alpha-D-galactosaminyl]-L-seryl-[protein] + CMP + H(+)
- CMP-N-acetylneuraminate-beta-galactosamide-alpha-2,3-sialyltransferase 2 (EC 2.4.3.4, 2.4.3.2), 4 proteins: a beta-D-galactosyl-(1->3)-N-acetyl-alpha-D-galactosaminyl derivative + CMP-N-acetyl-beta-neuraminate = an N-acetyl-alpha-neuraminyl-(2->3)-beta-D-galactosyl-(1->3)-N-acetyl-alpha-D-galactosaminyl derivative + CMP + H(+); a ganglioside GM1 + CMP-N-acetyl-beta-neuraminate = a ganglioside GD1a + CMP + H(+); a ganglioside GM1 (d18:1(4E)) + CMP-N-acetyl-beta-neuraminate = a ganglioside GD1a (d18:1(4E)) + CMP + H(+); ganglioside GM1 (d18:1(4E)/18:0) + CMP-N-acetyl-beta-neuraminate = ganglioside GD1a (18:1(4E)/18:0) + CMP + H(+); a ganglioside GA1 + CMP-N-acetyl-beta-neuraminate = a ganglioside GM1b + CMP + H(+); a ganglioside GA1 (d18:1(4E)) + CMP-N-acetyl-beta-neuraminate = a ganglioside GM1b (d18:1(4E)) + CMP + H(+); a ganglioside GD1b + CMP-N-acetyl-beta-neuraminate = a ganglioside GT1b + CMP + H(+); a ganglioside GD1b (d18:1(4E)) + CMP-N-acetyl-beta-neuraminate = a ganglioside GT1b (d18:1(4E)) + CMP + H(+); a globoside GalGb4Cer + CMP-N-acetyl-beta-neuraminate = a globoside MSGG + CMP + H(+)
- Beta-1,3-galactosyl-O-glycosyl-glycoprotein beta-1,6-N-acetylglucosaminyltransferase (EC 2.4.1.102), 3 proteins: a 3-O-[beta-D-galactosyl-(1->3)-N-acetyl-alpha-D-galactosaminyl]-L-seryl-[protein] + UDP-N-acetyl-alpha-D-glucosamine = 3-O-{beta-D-galactosyl-(1->3)-[N-acetyl-beta-D-glucosaminyl-(1->6)]-N-acetyl-alpha-D-galactosaminyl}-L-seryl-[protein] + UDP + H(+); a 3-O-[beta-D-galactosyl-(1->3)-N-acetyl-alpha-D-galactosaminyl]-L-threonyl-[protein] + UDP-N-acetyl-alpha-D-glucosamine = a 3-O-{beta-D-galactosyl-(1->3)-[N-acetyl-beta-D-glucosaminyl-(1->6)]-N-acetyl-alpha-D-galactosaminyl}-L-threonyl-[protein] + UDP + H(+); a globoside GalGb4Cer + UDP-N-acetyl-alpha-D-glucosamine = a globoside GlcNAc-(beta1->6)-GalGb4Cer + UDP + H(+); a ganglioside GA1 + UDP-N-acetyl-alpha-D-glucosamine = a ganglioside beta-D-GlcNAc-(1->6)-GA1 + UDP + H(+)
- Alpha-N-acetylgalactosaminide alpha-2,6-sialyltransferase 3 (EC 2.4.3.7), 3 proteins: an alpha-Neu5Ac-(2->3)-beta-D-Gal-(1->3)-D-GlcNAc derivative + CMP-N-acetyl-beta-neuraminate = an alpha-Neu5Ac-(2->3)-beta-D-Gal-(1->3)-[alpha-Neu5Ac-(2->6)]-D-GlcNAc derivative + CMP + H(+); a ganglioside GM1b (d18:1(4E)) + CMP-N-acetyl-beta-neuraminate = a ganglioside GD1alpha (d18:1(4E)) + CMP + H(+); a globoside MSGG + CMP-N-acetyl-beta-neuraminate = a globoside DSGG + CMP + H(+); 3-O-[alpha-Neu5Ac-(2->3)-beta-D-Gal-(1->3)-alpha-D-GalNAc]-L-Ser-[protein] + CMP-N-acetyl-beta-neuraminate = a 3-O-{alpha-Neu5Ac-(2->3)-beta-D-Gal-(1->3)-[alpha-Neu5Ac-(2->6)]-alpha-D-GalNAc}-L-seryl-[protein] + CMP + H(+); 3-O-[alpha-Neu5Ac-(2->3)-beta-D-Gal-(1->3)-alpha-D-GalNAc]-L-Thr-[protein] + CMP-N-acetyl-beta-neuraminate = a 3-O-{alpha-Neu5Ac-(2->3)-beta-D-Gal-(1->3)-[alpha-Neu5Ac-(2->6)]-alpha-D-GalNAc}-L-threonyl-[protein] + CMP + H(+)
- CMP-N-acetylneuraminate-beta-galactosamide-alpha-2,3-sialyltransferase 4 (EC 2.4.3.2, 2.4.3.4, 2.4.3.6), 3 proteins: a beta-D-galactosyl-(1->3)-N-acetyl-beta-D-galactosaminyl derivative + CMP-N-acetyl-beta-neuraminate = an N-acetyl-alpha-neuraminyl-(2->3)-beta-D-galactosyl-(1->3)-N-acetyl-beta-D-galactosaminyl derivative + CMP + H(+); a beta-D-galactosyl-(1->3)-N-acetyl-alpha-D-galactosaminyl derivative + CMP-N-acetyl-beta-neuraminate = an N-acetyl-alpha-neuraminyl-(2->3)-beta-D-galactosyl-(1->3)-N-acetyl-alpha-D-galactosaminyl derivative + CMP + H(+); a beta-D-galactosyl-(1->4)-N-acetyl-beta-D-glucosaminyl derivative + CMP-N-acetyl-beta-neuraminate = an N-acetyl-alpha-neuraminyl-(2->3)-beta-D-galactosyl-(1->4)-N-acetyl-beta-D-glucosaminyl derivative + CMP + H(+); a ganglioside GM1 (d18:1(4E)) + CMP-N-acetyl-beta-neuraminate = a ganglioside GD1a (d18:1(4E)) + CMP + H(+); a ganglioside GA1 (d18:1(4E)) + CMP-N-acetyl-beta-neuraminate = a ganglioside GM1b (d18:1(4E)) + CMP + H(+); a ganglioside GT1c (d18:1(4E)) + CMP-N-acetyl-beta-neuraminate = a ganglioside GQ1c (d18:1(4E)) + CMP + H(+); a neolactoside nLc4Cer + CMP-N-acetyl-beta-neuraminate = a neolactoside IV(3)-alpha-NeuAc-nLc4Cer + CMP + H(+); a neolactoside nLc4Cer(d18:1(4E)) + CMP-N-acetyl-beta-neuraminate = a neolactoside IV(3)-alpha-NeuAc-nLc4Cer(d18:1(4E)) + CMP + H(+)
- Alpha-N-acetyl-neuraminyl-2,3-beta-galactosyl-1,3-N-acetyl-galactosaminide alpha-2,6-sialyltransferase (EC 2.4.3.7), 2 proteins: an alpha-Neu5Ac-(2->3)-beta-D-Gal-(1->3)-D-GlcNAc derivative + CMP-N-acetyl-beta-neuraminate = an alpha-Neu5Ac-(2->3)-beta-D-Gal-(1->3)-[alpha-Neu5Ac-(2->6)]-D-GlcNAc derivative + CMP + H(+); N-acetyl-alpha-neuraminosyl-(2->3)-beta-D-galactosyl-(1->3)-N-acetyl-D-galactosamine + CMP-N-acetyl-beta-neuraminate = N-acetyl-alpha-neuraminosyl-(2->3)-beta-D-galactosyl-(1->3)-[N-acetyl-alpha-neuraminosyl-(2->6)]-N-acetyl-D-galactosamine + CMP + H(+); a ganglioside GM1b (d18:1(4E)) + CMP-N-acetyl-beta-neuraminate = a ganglioside GD1alpha (d18:1(4E)) + CMP + H(+); 3-O-[alpha-Neu5Ac-(2->3)-beta-D-Gal-(1->3)-alpha-D-GalNAc]-L-Ser-[protein] + CMP-N-acetyl-beta-neuraminate = a 3-O-{alpha-Neu5Ac-(2->3)-beta-D-Gal-(1->3)-[alpha-Neu5Ac-(2->6)]-alpha-D-GalNAc}-L-seryl-[protein] + CMP + H(+); 3-O-[alpha-Neu5Ac-(2->3)-beta-D-Gal-(1->3)-alpha-D-GalNAc]-L-Thr-[protein] + CMP-N-acetyl-beta-neuraminate = a 3-O-{alpha-Neu5Ac-(2->3)-beta-D-Gal-(1->3)-[alpha-Neu5Ac-(2->6)]-alpha-D-GalNAc}-L-threonyl-[protein] + CMP + H(+)
- Alpha-N-acetylgalactosaminide alpha-2,6-sialyltransferase 5 (EC 2.4.99.-), 2 proteins: a ganglioside GM1b (d18:1(4E)) + CMP-N-acetyl-beta-neuraminate = a ganglioside GD1alpha (d18:1(4E)) + CMP + H(+); N-acetyl-alpha-neuraminosyl-(2->3)-beta-D-galactosyl-(1->3)-N-acetyl-beta-D-glucosaminyl-(1->3)-beta-D-galactosyl-(1->4)-beta-D-glucosyl-(1<->1')-N-acyl-sphing-4-enine + CMP-N-acetyl-beta-neuraminate = N-acetyl-alpha-neuraminosyl-(2->3)-beta-D-galactosyl-(1->3)-[N-acetyl-alpha-neuraminosyl-(2->6)]-N-acetyl-beta-D-glucosaminyl-(1->3)-beta-D-galactosyl-(1->4)-beta-D-glucosyl-(1<->1')-N-acyl-sphing-4-enine + CMP + H(+)
- N-acetylneuraminylgalactosylglucosyl-glucoside beta-1,4-N- acetylgalactosaminyltransferase 2 (EC 2.4.1.165), 1 protein: an N-acetyl-alpha-neuraminyl-(2->3)-beta-D-galactosyl derivative + UDP-N-acetyl-alpha-D-galactosamine = an N-acetyl-beta-D-galactosaminyl-(1->4)-[N-acetyl-alpha-neuraminyl-(2->3)]-beta-D-galactosyl derivative + UDP + H(+); a 3-O-{alpha-Neu5Ac-(2->3)-beta-D-Gal-(1->3)-[alpha-Neu5Ac-(2->6)]-alpha-D-GalNAc}-L-seryl-[protein] + UDP-N-acetyl-alpha-D-galactosamine = a 3-O-{[alpha-Neu5Ac-(2->3)]-beta-D-GalNAc-(1->4)-beta-D-Gal-(1->3)-[alpha-Neu5Ac-(2->6)]-alpha-D-GalNAc}-L-seryl-[protein] + UDP + H(+); a 3-O-{alpha-Neu5Ac-(2->3)-beta-D-Gal-(1->3)-[alpha-Neu5Ac-(2->6)]-alpha-D-GalNAc}-L-threonyl-[protein] + UDP-N-acetyl-alpha-D-galactosamine = a 3-O-{[alpha-Neu5Ac-(2->3)]-beta-D-GalNAc-(1->4)-beta-D-Gal-(1->3)-[alpha-Neu5Ac-(2->6)]-alpha-D-GalNAc}-L-threonyl-[protein] + UDP + H(+); a neolactoside IV(3)-alpha-NeuAc-nLc4Cer + UDP-N-acetyl-alpha-D-galactosamine = a neolactoside IV(4)-GalNAc,IV(3)-alpha-NeuAc-nLc4Cer + UDP + H(+)
- Lactosylceramide alpha-2,3-sialyltransferase (EC 2.4.3.9), 1 protein: a beta-D-Gal-(1->4)-beta-D-Glc-(1<->1)-Cer(d18:1(4E)) + CMP-N-acetyl-beta-neuraminate = a ganglioside GM3 (d18:1(4E)) + CMP + H(+); ganglioside GA2 (d18:1(4E)/18:0) + CMP-N-acetyl-beta-neuraminate = ganglioside GM2 (d18:1(4E)/18:0) + CMP + H(+); a beta-D-Gal-(1<->1')-ceramide + CMP-N-acetyl-beta-neuraminate = N-acetyl-alpha-neuraminosyl-(2->3)-beta-D-galactosyl-(1<->1')-ceramide + CMP + H(+); a beta-D-galactosyl-(1<->1')-N-acylsphing-4-enine + CMP-N-acetyl-beta-neuraminate = a ganglioside GM4 (d18:1(4E)) + CMP + H(+); ganglioside GA1 (d18:1(4E)/18:0) + CMP-N-acetyl-beta-neuraminate = ganglioside GM1 (d18:1(4E)/18:0) + CMP + H(+)
- Beta-1,4 N-acetylgalactosaminyltransferase 2 (EC 2.4.1.-), 1 protein: an N-acetyl-alpha-neuraminyl-(2->3)-beta-D-galactosyl derivative + UDP-N-acetyl-alpha-D-galactosamine = an N-acetyl-beta-D-galactosaminyl-(1->4)-[N-acetyl-alpha-neuraminyl-(2->3)]-beta-D-galactosyl derivative + UDP + H(+); a 3-O-{alpha-Neu5Ac-(2->3)-beta-D-Gal-(1->3)-[alpha-Neu5Ac-(2->6)]-alpha-D-GalNAc}-L-seryl-[protein] + UDP-N-acetyl-alpha-D-galactosamine = a 3-O-{[alpha-Neu5Ac-(2->3)]-beta-D-GalNAc-(1->4)-beta-D-Gal-(1->3)-[alpha-Neu5Ac-(2->6)]-alpha-D-GalNAc}-L-seryl-[protein] + UDP + H(+); a 3-O-{alpha-Neu5Ac-(2->3)-beta-D-Gal-(1->3)-[alpha-Neu5Ac-(2->6)]-alpha-D-GalNAc}-L-threonyl-[protein] + UDP-N-acetyl-alpha-D-galactosamine = a 3-O-{[alpha-Neu5Ac-(2->3)]-beta-D-GalNAc-(1->4)-beta-D-Gal-(1->3)-[alpha-Neu5Ac-(2->6)]-alpha-D-GalNAc}-L-threonyl-[protein] + UDP + H(+); a neolactoside IV(3)-alpha-NeuAc-nLc4Cer + UDP-N-acetyl-alpha-D-galactosamine = a neolactoside IV(4)-GalNAc,IV(3)-alpha-NeuAc-nLc4Cer + UDP + H(+)
- Alpha1,4-N-acetylgalactosaminyltransferase 1 (EC 2.4.1.-), 1 protein: a beta-D-GalNAc-(1->4)-beta-D-GlcNAc-(1->3)-beta-D-Man-(1->4)-beta-D-Glc-(1<->1)-Cer + UDP-N-acetyl-alpha-D-galactosamine = an alpha-D-GalNAc-(1->4)-beta-D-GalNAc-(1->4)-beta-D-GlcNAc-(1->3)-beta-D-Man-(1->4)-beta-D-Glc-(1<->1)-Cer + UDP + H(+); an N-acetyl-beta-D-galactosaminyl derivative + UDP-N-acetyl-alpha-D-galactosamine = an N-acetyl-alpha-D-galactosaminyl-(1->4)-N-acetyl-beta-D-galactosaminyl derivative + UDP + H(+)
- Alpha1,4-N-acetylgalactosaminyltransferase 2 (EC 2.4.1.-), 1 protein: a beta-D-GalNAc-(1->4)-beta-D-GlcNAc-(1->3)-beta-D-Man-(1->4)-beta-D-Glc-(1<->1)-Cer + UDP-N-acetyl-alpha-D-galactosamine = an alpha-D-GalNAc-(1->4)-beta-D-GalNAc-(1->4)-beta-D-GlcNAc-(1->3)-beta-D-Man-(1->4)-beta-D-Glc-(1<->1)-Cer + UDP + H(+); an N-acetyl-beta-D-galactosaminyl derivative + UDP-N-acetyl-alpha-D-galactosamine = an N-acetyl-alpha-D-galactosaminyl-(1->4)-N-acetyl-beta-D-galactosaminyl derivative + UDP + H(+)
- Beta1,4-N-acetylgalactosaminyltransferase A (EC 2.4.1.244), 1 protein: an N-acetyl-beta-D-glucosaminyl derivative + UDP-N-acetyl-alpha-D-galactosamine = an N-acetyl-beta-D-galactosaminyl-(1->4)-N-acetyl-beta-D-glucosaminyl derivative + UDP + H(+); a beta-D-GlcNAc-(1->3)-beta-D-Man-(1->4)-beta-D-Glc-(1<->1)-ceramide + UDP-N-acetyl-alpha-D-galactosamine = a beta-D-GalNAc-(1->4)-beta-D-GlcNAc-(1->3)-beta-D-Man-(1->4)-beta-D-Glc-(1<->1)-Cer + UDP + H(+)
- Beta1,4-N-acetylgalactosaminyltransferase B (EC 2.4.1.244), 1 protein: an N-acetyl-beta-D-glucosaminyl derivative + UDP-N-acetyl-alpha-D-galactosamine = an N-acetyl-beta-D-galactosaminyl-(1->4)-N-acetyl-beta-D-glucosaminyl derivative + UDP + H(+); a beta-D-GlcNAc-(1->3)-beta-D-Man-(1->4)-beta-D-Glc-(1<->1)-ceramide + UDP-N-acetyl-alpha-D-galactosamine = a beta-D-GalNAc-(1->4)-beta-D-GlcNAc-(1->3)-beta-D-Man-(1->4)-beta-D-Glc-(1<->1)-Cer + UDP + H(+)
- Beta-1,4-mannosylglycolipid beta-1,3-N-acetylglucosaminyltransferase brn (EC 2.4.1.-), 1 protein: beta-D-Man-(1->4)-beta-D-Glc-(1<->1)-ceramide + UDP-N-acetyl-alpha-D-glucosamine = a beta-D-GlcNAc-(1->3)-beta-D-Man-(1->4)-beta-D-Glc-(1<->1)-ceramide + UDP + H(+)
- Glycolipid beta-1,4-mannosyltransferase egh (EC 2.4.1.-), 1 protein: a beta-D-glucosylceramide + GDP-alpha-D-mannose = beta-D-Man-(1->4)-beta-D-Glc-(1<->1)-ceramide + GDP + H(+)
- Cholesterol galactosyltransferase (EC 2.4.1.-), 1 protein: cholesterol + UDP-alpha-D-galactose = cholesteryl 3-beta-D-galactoside + UDP + H(+)
- Acyltransferase PE (EC 2.3.1.-), 1 protein
- Sulfoquinovosyl transferase SQD2 (EC 2.4.1.-), 1 protein: UDP-alpha-D-6-sulfoquinovose + a 1,2-diacyl-sn-glycerol = a 6-sulfo-alpha-D-quinovosyldiacylglycerol + UDP + H(+)
